Transcriptome and lipidome profile of human mesenchymal stem cells with reduced senescence and increased trilineage differentiation ability upon drug treatment
Transcriptome and lipidome profile of human mesenchymal stem cells with reduced senescence and increased trilineage differentiation ability upon drug treatment. Yue Chen, et al. Aging (Albany NY). 2021 Apr 15;13(7):9991-10014. PMC8064146, F5

Pathway diagrams constructed with various lipid species. (A) Conversion among Glycerophospholipids. (B) Conversion between SFA and MUFA. (C) Conversion between SM and Cer.

Automatic matches of the figure's words to Homo sapiens gene names (unchecked): LPCAT3, PISD, CDS1, PC, SGMS1, SCD, ENPP7
